MNXR185314: reaction in the MetaNetX namespace

Reaction: 2 5'-deoxyadenosine + 2 an oxidized [2Fe-2S] ferredoxin + Oxo-glutarate-dehydrogenase-lipoyl + 2 L-methionine + 2 an unsulfurated [sulfur carrier] = 2 S-adenosyl-L-methionine + a [2-oxoglutarate-dehydrogenase E2 protein] N6-octanoyl-L-lysine + 2 a sulfurated [sulfur carrier] + 2 a reduced [2Fe-2S] ferredoxin
Not balanced or not checked.
Compounds:
- 5'-deoxyadenosine (MNXM1103313; chebi:17319), C10H13N5O3, charge 0, SMILES C[C@H]1O[C@@H](N2C=NC3=C2N=CN=C3N)[C@H](O)[C@@H]1O
- an oxidized [2Fe-2S] ferredoxin (MNXM20146; metacycM:Oxidized-2Fe-2S-Ferredoxins), Fe2S2*8, charge 2, SMILES [*][*][Fe+3]1([*][*])[S-2][Fe+3]([*][*])([*][*])[S-2]1
- Oxo-glutarate-dehydrogenase-lipoyl (MNXM727569; seedM:cpd27765), C15H27N2O2S2*2, charge 1, SMILES [*]CC(=O)[C@H](CCCCNC(=O)CCCC[C@H]1CCSS1)[NH2+][*]
- L-methionine (MNXM738804; chebi:57844), C5H11NO2S, charge 0, SMILES CSCC[C@H]([NH3+])C(=O)[O-]
- an unsulfurated [sulfur carrier] (MNXM96151; metacycM:Unsulfurated-Sulfur-Acceptors), H4*, charge 0, SMILES [H][*]([H])([H])[H]
- S-adenosyl-L-methionine (MNXM1363767; chebi:59789), C15H23N6O5S, charge 1, SMILES C[S+](CC[C@H]([NH3+])C(=O)[O-])C[C@H]1O[C@@H](N2C=NC3=C2N=CN=C3N)[C@H](O)[C@@H]1O
- a [2-oxoglutarate-dehydrogenase E2 protein] N6-octanoyl-L-lysine (MNXM147922; metacycM:a-2-oxoglutarate-dehydrogenase-E2-protei), C15H28N2O2*2, charge 0, SMILES [*]CC(=O)[C@H](CCCCNC(=O)CCCCCCC)N[*]
- a sulfurated [sulfur carrier] (MNXM162398; metacycM:Sulfurated-Sulfur-Acceptors), H4S*, charge 0, SMILES [H]S[*]([H])([H])[H]
- a reduced [2Fe-2S] ferredoxin (MNXM21524; metacycM:Reduced-2Fe-2S-Ferredoxins), Fe2S2*8, charge 1, SMILES [*][*][Fe+2]1([*][*])[S-2][Fe+3]([*][*])([*][*])[S-2]1

The same reaction in each source database:
- ModelSEED rxn43697: 2 S-Adenosyl-L-methionine + 2 Reduced-2Fe-2S-Ferredoxins + 2 Sulfurated-Sulfur-Acceptors + a-2-oxoglutarate-dehydrogenase-E2-protei = 2 L-Methionine + 2 5'-Deoxyadenosine + 2 Oxidized-2Fe-2S-Ferredoxins + Oxo-glutarate-dehydrogenase-lipoyl + 2 Unsulfurated-Sulfur-Acceptors
